Map of the metabolic pathways related to the differentially expressed genes in strains S26 and S26-AE2 under 20 g/L and 100 g/L glucose conditions
Transcriptome analysis and reverse engineering verification of SNZ3Val125Ile and Pho3Asn134Asp revealed the mechanism of adaptive laboratory evolution to increase the yield of tyrosol in Saccharomyces cerevisiae strain S26-AE2. Na Song, et al. Biotechnol Biofuels Bioprod. 2025;18(NA). PMC11884060, F6

Map of the metabolic pathways related to the differentially expressed genes in strains S26 and S26-AE2 under 20 g/L and 100 g/L glucose conditions. A Glycolysis pathway. B The pentose phosphate pathway. C Tricarboxylic acid (TCA) cycle. D Glyoxylic acid pathway. E The tyrosol synthesis pathway

Automatic matches of the figure's words to Homo sapiens gene names (unchecked): FBP1, GPD1, GPD2, PGK1, ENO1, ENO2, TAL1
